A compound

Properties
- Formula: C25H40N7O17P3S
- Exact mass: 835.1414
- Mol weight: 835.61

Reactions
- Butanoyl-CoA + NAD+ <=> this compound + NADH + H+ (R01171, EC 1.3.1.44)
- Butanoyl-CoA + FAD <=> FADH2 + this compound (R01175, EC 1.3.3.6, 1.3.8.1)
- Glutaryl-CoA + FAD <=> FADH2 + this compound + CO2 (R02487, EC 1.3.8.6)
- Glutaryl-CoA + Electron-transferring flavoprotein <=> this compound + Reduced electron-transferring flavoprotein + CO2 (R02488, EC 1.3.8.6)
- (S)-3-Hydroxybutanoyl-CoA <=> this compound + H2O (R03026, EC 4.2.1.150, 4.2.1.17)
- (R)-3-Hydroxybutanoyl-CoA <=> this compound + H2O (R03027, EC 4.2.1.55)
- Glutaconyl-1-CoA <=> this compound + CO2 (R03028, EC 1.3.8.6, 7.2.4.5)
- L-3-Aminobutyryl-CoA <=> this compound + Ammonia (R03030, EC 4.3.1.14)
- Vinylacetyl-CoA <=> this compound (R03031, EC 5.3.3.3)
- this compound + H2O <=> 3-Hydroxybutanoyl-CoA (R05595, EC 4.2.1.17)
- Cyclopropanecarboxyl-CoA <=> this compound (R07829, EC 5.5.1.-)
- (2S)-Ethylmalonyl-CoA + NADP+ <=> this compound + CO2 + NADPH + H+ (R09291, EC 1.3.1.85)
- Butanoyl-CoA + NADP+ <=> this compound + NADPH + H+ (R09738, EC 1.3.1.86)
- 4-Hydroxybutyryl-CoA <=> this compound + H2O (R10782, EC 4.2.1.120)
- Butanoyl-CoA + 2 NAD+ + 2 Reduced ferredoxin <=> this compound + 2 NADH + 2 Oxidized ferredoxin (R11675, EC 1.3.1.109)

Pathways
- Fatty acid degradation (map00071)
- Lysine degradation (map00310)
- Benzoate degradation (map00362)
- Tryptophan metabolism (map00380)
- Aminobenzoate degradation (map00627)
- Glyoxylate and dicarboxylate metabolism (map00630)
- Butanoate metabolism (map00650)
- Carbon fixation pathways in prokaryotes (map00720)
- Metabolic pathways (map01100)
- Biosynthesis of secondary metabolites (map01110)
- Microbial metabolism in diverse environments (map01120)
- Carbon metabolism (map01200)
- Fatty acid metabolism (map01212)

Modules
- Lysine degradation, lysine => saccharopine => acetoacetyl-CoA (M00032)
- beta-Oxidation (M00087)
- Ethylmalonyl pathway (M00373)
- Dicarboxylate-hydroxybutyrate cycle (M00374)
- Hydroxypropionate-hydroxybutylate cycle (M00375)
- Lysine degradation, bacteria, L-lysine => glutarate => succinate/acetyl-CoA (M00957)

Networks
- Lysine degradation (nt06036)

Classification
- Lipids > FA  Fatty acyls > FA07 Fatty esters > FA0705 Fatty acyl CoAs

The compound described above: Crotonoyl-CoA
KEGG compound C00877
Also called: Crotonyl-CoA; 2-Butenoyl-CoA; trans-But-2-enoyl-CoA; But-2-enoyl-CoA; (E)-But-2-enoyl-CoA; (2E)-But-2-enoyl-CoA

Cross-references
- CAS: 992-67-6
- PubChem: 4133
- ChEBI: 15473 36926
- LIPIDMAPS: LMFA07050307
- J-GLOBAL: J1.040.164J J298.590J J808.602H
